ubiquinone-2 (cpd28290) in ModelSEED biochemistry

formula C19H26O4, charge 0, mass 318.0; SMILES COC1=C(OC)C(=O)C(C/C=C(\C)CCC=C(C)C)=C(C)C1=O; InChIKey SQQWBSBBCSFQGC-JLHYYAGUSA-N

Synonyms: UQ2

MetaCyc UBIQUINONE-2

Consumed in:
- NADPH + 5 H+ + ubiquinone-2 => NADP + Decylubiquinol (rxn36832, EC 1.6.5.2)
- NADH + 5 H+ + ubiquinone-2 => NAD + Decylubiquinol (rxn36833, EC 1.6.5.2)
- NADPH + H+ + ubiquinone-2 => NADP + ubiquinol-2 (rxn36848, EC 1.6.5.2)
- NADH + H+ + ubiquinone-2 => NAD + ubiquinol-2 (rxn36850, EC 1.6.5.2)